MNXR202679: reaction in the MetaNetX namespace

Reaction: butanal + hydrogen cyanide = (2S)-2-hydroxypentanenitrile
Mass and charge balanced.
Compounds:
- butanal (MNXM1017; chebi:15743), C4H8O, charge 0, SMILES CCCC=O
- hydrogen cyanide (MNXM727657; chebi:18407), CHN, charge 0, SMILES [H]C#N
- (2S)-2-hydroxypentanenitrile (MNXM1379846; chebi:197363), C5H9NO, charge 0, SMILES CCC[C@H](O)C#N

The same reaction in each source database:
- Rhea 77523: butanal + hydrogen cyanide = (2S)-2-hydroxypentanenitrile
